Nobox (MGI:MGI:108011)
Organism: Mus musculus
Type: Gene Ontology causal activity model

Annotated activities:
- Nobox has DNA-binding transcription activator activity, RNA polymerase II-specific; input Padi6 [direct assay: PMID 20659469]
- Nobox has DNA-binding transcription factor activity; occurs in ovary [mutant phenotype: PMID 17494914]
- Nobox has RNA polymerase II cis-regulatory region sequence-specific DNA binding; input Sall4 [direct assay: PMID 17494914]
- Nobox has RNA polymerase II cis-regulatory region sequence-specific DNA binding; input Astl [direct assay: PMID 17494914]
- Nobox has RNA polymerase II cis-regulatory region sequence-specific DNA binding; input Oosp1 [direct assay: PMID 17494914]
- Nobox has RNA polymerase II cis-regulatory region sequence-specific DNA binding; input Nlrp14 [direct assay: PMID 17494914]
- Nobox has RNA polymerase II cis-regulatory region sequence-specific DNA binding; input Pou5f1 [direct assay: PMID 17494914]
- Nobox has RNA polymerase II cis-regulatory region sequence-specific DNA binding; input Or10d5j [direct assay: PMID 17494914]
- Nobox has RNA polymerase II cis-regulatory region sequence-specific DNA binding; input Nlrp4c [direct assay: PMID 17494914]
- Nobox acts causally upstream of or within positive regulation of transcription by RNA polymerase II (input Nlrp14) [mutant phenotype: PMID 17494914]
- Nobox acts causally upstream of or within positive regulation of transcription by RNA polymerase II (input Pou5f1) [mutant phenotype: PMID 17494914]
- Nobox acts causally upstream of or within ovarian follicle development (results in development of ovary primordial follicle) [mutant phenotype: PMID 15326356]
- Nobox acts causally upstream of or within positive regulation of transcription by RNA polymerase II (input Astl) [mutant phenotype: PMID 17494914]
- Nobox acts causally upstream of or within positive regulation of transcription by RNA polymerase II (input Nlrp4c) [mutant phenotype: PMID 17494914]
- Nobox acts causally upstream of or within positive regulation of transcription by RNA polymerase II (input Or10d5j) [mutant phenotype: PMID 17494914]
- Nobox acts causally upstream of or within positive regulation of transcription by RNA polymerase II (input Sall4) [mutant phenotype: PMID 17494914]
- Nobox acts causally upstream of or within positive regulation of transcription by RNA polymerase II (input Oosp1) [mutant phenotype: PMID 17494914]
- Nobox acts causally upstream of or within ovarian follicle development (results in development of ovary growing follicle) [mutant phenotype: PMID 17641088]
- Nobox has sequence-specific DNA binding; input Padi6; occurs in oocyte [direct assay: PMID 20659469]
Other statements:
- Nobox (located in cytoplasm (part of oocyte)) [direct assay: PMID 19480014]
- Nobox (part of transcription regulator complex) [curator inference: PMID 17494914]